Protein-Glutamates (cpd27932) in ModelSEED biochemistry

formula C5H7NO3R2, charge 0; SMILES *[NH2+]C(CCC(=O)[O-])C(*)=O

Synonyms: a [protein]-L-glutamate

MetaCyc Protein-Glutamates

Formed in:
- H2O + Protein-L-glutamine <=> NH3 + Protein-Glutamates (rxn19291, EC 3.5.1.44)
- H2O + protein-L-glutamate-O4-methyl-ester <=> H+ + Methanol + Protein-Glutamates (rxn20185, EC 3.1.1.61)
- H2O + Vitamin K1 oxide + CPD-11500 <=> O2 + CO2 + CPD-11501 + Protein-Glutamates (rxn21041, EC 4.1.1.90)
Consumed in:
- S-Adenosyl-L-methionine + Protein-Glutamates <=> S-Adenosyl-homocysteine + protein-L-glutamate-O4-methyl-ester (rxn19292, EC 2.1.1.80)